Pcdhga11
Organism: Mus musculus

Ligands in cell-cell communication lists:
- Pcdhga11: listed by CellChatDB v2, ConnectomeDB2025; PCDH signalling; cell-cell contact; PMID 35253643, 32694982, 25171406